# MAPRE3
Type: protein
Organism: Homo sapiens
Identifier: Q9UPY8
Protein name: Microtubule-associated protein RP/EB family member 3

Curated causal relations that act on it:
1. AURKA (Aurora kinase A) up-regulates MAPRE3 by phosphorylation at Ser176 (MQTSGRLsNVAPPCI).
  Evidence (PMID 19696028; Homo sapiens): Aurora-a and aurora-b phosphorylate eb3 at ser-176 in a spatial and cell cycle-specific manner, respectively during mitosis two kinases, aurora-a and aurora-b, phosphorylate eb3 at ser-176, and the resulting phosphorylation disrupts the eb3-siah-1 complex. Indeed, eb3 is stabilized during mitosis and facilitates cell cycle progression.
2. AURKB (Aurora kinase B) up-regulates MAPRE3 by phosphorylation at Ser176 (MQTSGRLsNVAPPCI).
  Evidence (PMID 23712260; Homo sapiens): Phosphorylation of eb3 at s176 by aurora b ensures successful cytokinesis completion by promoting midbody mt stability and midbody stabilization.